Ozone (part 42 of 46)
Homo sapiens, Comparative Toxicogenomics Database, MeSH D010126

- [Air Pollutants results in increased abundance of [Acrolein co-treated with methacrylaldehyde co-treated with alpha-pinene co-treated with Ozone]] which results in increased oxidation of WDR45B mRNA (PMID 32699268)
- [Volatile Organic Compounds co-treated with Ozone] results in increased oxidation of WDR45B mRNA (PMID 32699268)
- [Acrolein co-treated with methacrylaldehyde co-treated with alpha-pinene co-treated with Ozone] results in increased oxidation of WDR47 mRNA (PMID 32699268)
- [Air Pollutants results in increased abundance of [Acrolein co-treated with methacrylaldehyde co-treated with alpha-pinene co-treated with Ozone]] which results in increased oxidation of WDR47 mRNA (PMID 32699268)
- [Volatile Organic Compounds co-treated with Ozone] results in increased oxidation of WDR47 mRNA (PMID 32699268)
- [Acrolein co-treated with methacrylaldehyde co-treated with alpha-pinene co-treated with Ozone] results in increased oxidation of WDR6 mRNA (PMID 32699268)
- [Air Pollutants results in increased abundance of [Acrolein co-treated with methacrylaldehyde co-treated with alpha-pinene co-treated with Ozone]] which results in increased oxidation of WDR6 mRNA (PMID 32699268)
- [Volatile Organic Compounds co-treated with Ozone] results in increased oxidation of WDR6 mRNA (PMID 32699268)
- [Air Pollutants results in increased abundance of Ozone] which affects the expression of WDR74 mRNA (PMID 35430440)
- [Acrolein co-treated with methacrylaldehyde co-treated with alpha-pinene co-treated with Ozone] results in increased expression of WDR75 mRNA (PMID 32699268)
- [Air Pollutants results in increased abundance of [Acrolein co-treated with methacrylaldehyde co-treated with alpha-pinene co-treated with Ozone]] which results in increased expression of WDR75 mRNA (PMID 32699268)
- [Volatile Organic Compounds co-treated with Ozone] results in increased expression of WDR75 mRNA (PMID 32699268)
- [Acrolein co-treated with methacrylaldehyde co-treated with alpha-pinene co-treated with Ozone] results in increased oxidation of WDR90 mRNA (PMID 32699268)
- [Acrolein co-treated with methacrylaldehyde co-treated with Ozone] results in increased oxidation of WDR90 mRNA (PMID 32845096)
- [Air Pollutants results in increased abundance of [Acrolein co-treated with methacrylaldehyde co-treated with alpha-pinene co-treated with Ozone]] which results in increased oxidation of WDR90 mRNA (PMID 32699268)
- [Volatile Organic Compounds co-treated with Ozone] results in increased oxidation of WDR90 mRNA (PMID 32699268)
- [Air Pollutants results in increased abundance of Ozone] which affects the expression of WDR92 mRNA (PMID 35430440)
- [Air Pollutants results in increased abundance of Ozone] which affects the expression of WDR97 mRNA (PMID 35430440)
- [Acrolein co-treated with methacrylaldehyde co-treated with alpha-pinene co-treated with Ozone] results in increased expression of WDSUB1 mRNA (PMID 32699268)
- [Acrolein co-treated with methacrylaldehyde co-treated with Ozone] results in increased expression of WDSUB1 mRNA (PMID 32845096)
- [Air Pollutants results in increased abundance of [Acrolein co-treated with methacrylaldehyde co-treated with alpha-pinene co-treated with Ozone]] which results in increased expression of WDSUB1 mRNA (PMID 32699268)
- [Volatile Organic Compounds co-treated with Ozone] results in increased expression of WDSUB1 mRNA (PMID 32699268)
- [Air Pollutants results in increased abundance of Ozone] which affects the expression of WEE1 mRNA (PMID 35430440)
- [Air Pollutants results in increased abundance of Ozone] which affects the expression of WFDC3 mRNA (PMID 35430440)
- [Air Pollutants results in increased abundance of Ozone] which affects the expression of WHR1 mRNA (PMID 35430440)
- [Acrolein co-treated with methacrylaldehyde co-treated with alpha-pinene co-treated with Ozone] results in increased oxidation of WLS mRNA (PMID 32699268)
- [Air Pollutants results in increased abundance of [Acrolein co-treated with methacrylaldehyde co-treated with alpha-pinene co-treated with Ozone]] which results in increased oxidation of WLS mRNA (PMID 32699268)
- [Volatile Organic Compounds co-treated with Ozone] results in increased oxidation of WLS mRNA (PMID 32699268)
- [Acrolein co-treated with methacrylaldehyde co-treated with alpha-pinene co-treated with Ozone] affects the expression of WNT5A mRNA (PMID 32699268)
- [Air Pollutants results in increased abundance of [Acrolein co-treated with methacrylaldehyde co-treated with alpha-pinene co-treated with Ozone]] which affects the expression of WNT5A mRNA (PMID 32699268)
- [Volatile Organic Compounds co-treated with Ozone] affects the expression of WNT5A mRNA (PMID 32699268)
- [Acrolein co-treated with methacrylaldehyde co-treated with Ozone] results in decreased expression of WRNIP1 mRNA (PMID 32845096)
- [Acrolein co-treated with methacrylaldehyde co-treated with alpha-pinene co-treated with Ozone] results in increased oxidation of WSB2 mRNA (PMID 32699268)
- [Acrolein co-treated with methacrylaldehyde co-treated with Ozone] results in increased oxidation of WSB2 mRNA (PMID 32845096)
- [Air Pollutants results in increased abundance of [Acrolein co-treated with methacrylaldehyde co-treated with alpha-pinene co-treated with Ozone]] which results in increased oxidation of WSB2 mRNA (PMID 32699268)
- [Volatile Organic Compounds co-treated with Ozone] results in increased oxidation of WSB2 mRNA (PMID 32699268)
- [Acrolein co-treated with methacrylaldehyde co-treated with Ozone] results in decreased expression of WWC2 mRNA (PMID 32845096)
- [Air Pollutants results in increased abundance of Ozone] which affects the expression of WWC3 mRNA (PMID 35430440)
- [Air Pollutants results in increased abundance of Ozone] which affects the expression of WWOX mRNA (PMID 35430440)
- [Acrolein co-treated with methacrylaldehyde co-treated with alpha-pinene co-treated with Ozone] results in increased oxidation of WWP2 mRNA (PMID 32699268)
- [Air Pollutants results in increased abundance of [Acrolein co-treated with methacrylaldehyde co-treated with alpha-pinene co-treated with Ozone]] which results in increased oxidation of WWP2 mRNA (PMID 32699268)
- [Volatile Organic Compounds co-treated with Ozone] results in increased oxidation of WWP2 mRNA (PMID 32699268)
- [Acrolein co-treated with methacrylaldehyde co-treated with alpha-pinene co-treated with Ozone] results in increased oxidation of XBP1 mRNA (PMID 32699268)
- [Air Pollutants results in increased abundance of [Acrolein co-treated with methacrylaldehyde co-treated with alpha-pinene co-treated with Ozone]] which results in increased oxidation of XBP1 mRNA (PMID 32699268)
- [Volatile Organic Compounds co-treated with Ozone] results in increased oxidation of XBP1 mRNA (PMID 32699268)
- [Air Pollutants results in increased abundance of Ozone] which affects the expression of XCR1 mRNA (PMID 35430440)
- [Acrolein co-treated with methacrylaldehyde co-treated with alpha-pinene co-treated with Ozone] results in decreased expression of XIAP mRNA (PMID 32699268)
- [Air Pollutants results in increased abundance of [Acrolein co-treated with methacrylaldehyde co-treated with alpha-pinene co-treated with Ozone]] which results in decreased expression of XIAP mRNA (PMID 32699268)
- [Volatile Organic Compounds co-treated with Ozone] results in decreased expression of XIAP mRNA (PMID 32699268)
- [Acrolein co-treated with methacrylaldehyde co-treated with alpha-pinene co-treated with Ozone] results in increased oxidation of XPC mRNA (PMID 32699268)
- [Air Pollutants results in increased abundance of [Acrolein co-treated with methacrylaldehyde co-treated with alpha-pinene co-treated with Ozone]] which results in increased oxidation of XPC mRNA (PMID 32699268)
- [Volatile Organic Compounds co-treated with Ozone] results in increased oxidation of XPC mRNA (PMID 32699268)
- [Acrolein co-treated with methacrylaldehyde co-treated with alpha-pinene co-treated with Ozone] results in increased oxidation of XPNPEP1 mRNA (PMID 32699268)
- [Air Pollutants results in increased abundance of [Acrolein co-treated with methacrylaldehyde co-treated with alpha-pinene co-treated with Ozone]] which results in increased oxidation of XPNPEP1 mRNA (PMID 32699268)
- [Air Pollutants results in increased abundance of Ozone] which affects the expression of XPNPEP1 mRNA (PMID 35430440)
- [Volatile Organic Compounds co-treated with Ozone] results in increased oxidation of XPNPEP1 mRNA (PMID 32699268)
- [Air Pollutants results in increased abundance of Ozone] which affects the expression of XPNPEP3 mRNA (PMID 35430440)
- [Acrolein co-treated with methacrylaldehyde co-treated with alpha-pinene co-treated with Ozone] results in increased oxidation of XPO1 mRNA (PMID 32699268)
- [Air Pollutants results in increased abundance of [Acrolein co-treated with methacrylaldehyde co-treated with alpha-pinene co-treated with Ozone]] which results in increased oxidation of XPO1 mRNA (PMID 32699268)
- [Volatile Organic Compounds co-treated with Ozone] results in increased oxidation of XPO1 mRNA (PMID 32699268)
- [Acrolein co-treated with methacrylaldehyde co-treated with alpha-pinene co-treated with Ozone] results in increased oxidation of XPO4 mRNA (PMID 32699268)
- [Air Pollutants results in increased abundance of [Acrolein co-treated with methacrylaldehyde co-treated with alpha-pinene co-treated with Ozone]] which results in increased oxidation of XPO4 mRNA (PMID 32699268)
- [Volatile Organic Compounds co-treated with Ozone] results in increased oxidation of XPO4 mRNA (PMID 32699268)
- [Acrolein co-treated with methacrylaldehyde co-treated with alpha-pinene co-treated with Ozone] results in increased expression of XPO5 mRNA (PMID 32699268)
- [Air Pollutants results in increased abundance of [Acrolein co-treated with methacrylaldehyde co-treated with alpha-pinene co-treated with Ozone]] which results in increased expression of XPO5 mRNA (PMID 32699268)
- [Air Pollutants results in increased abundance of Ozone] which affects the expression of XPO5 mRNA (PMID 35430440)
- [Volatile Organic Compounds co-treated with Ozone] results in increased expression of XPO5 mRNA (PMID 32699268)
- [Acrolein co-treated with methacrylaldehyde co-treated with alpha-pinene co-treated with Ozone] results in increased oxidation of XPO6 mRNA (PMID 32699268)
- [Air Pollutants results in increased abundance of [Acrolein co-treated with methacrylaldehyde co-treated with alpha-pinene co-treated with Ozone]] which results in increased oxidation of XPO6 mRNA (PMID 32699268)
- [Air Pollutants results in increased abundance of Ozone] which affects the expression of XPO6 mRNA (PMID 35430440)
- [Volatile Organic Compounds co-treated with Ozone] results in increased oxidation of XPO6 mRNA (PMID 32699268)
- [Acrolein co-treated with methacrylaldehyde co-treated with alpha-pinene co-treated with Ozone] results in increased oxidation of XPO7 mRNA (PMID 32699268)
- [Acrolein co-treated with methacrylaldehyde co-treated with Ozone] results in increased oxidation of XPO7 mRNA (PMID 32845096)
- [Air Pollutants results in increased abundance of [Acrolein co-treated with methacrylaldehyde co-treated with alpha-pinene co-treated with Ozone]] which results in increased oxidation of XPO7 mRNA (PMID 32699268)
- [Volatile Organic Compounds co-treated with Ozone] results in increased oxidation of XPO7 mRNA (PMID 32699268)
- [Acrolein co-treated with methacrylaldehyde co-treated with alpha-pinene co-treated with Ozone] results in increased oxidation of XRCC2 mRNA (PMID 32699268)
- [Air Pollutants results in increased abundance of [Acrolein co-treated with methacrylaldehyde co-treated with alpha-pinene co-treated with Ozone]] which results in increased oxidation of XRCC2 mRNA (PMID 32699268)
- [Volatile Organic Compounds co-treated with Ozone] results in increased oxidation of XRCC2 mRNA (PMID 32699268)
- [Air Pollutants results in increased abundance of Ozone] which affects the expression of XRCC5 mRNA (PMID 35430440)
- [Acrolein co-treated with methacrylaldehyde co-treated with alpha-pinene co-treated with Ozone] results in increased oxidation of XRCC6 mRNA (PMID 32699268)
- [Air Pollutants results in increased abundance of [Acrolein co-treated with methacrylaldehyde co-treated with alpha-pinene co-treated with Ozone]] which results in increased oxidation of XRCC6 mRNA (PMID 32699268)
- [Air Pollutants results in increased abundance of Ozone] which affects the expression of XRCC6 mRNA (PMID 35430440)
- [Volatile Organic Compounds co-treated with Ozone] results in increased oxidation of XRCC6 mRNA (PMID 32699268)
- [Acrolein co-treated with methacrylaldehyde co-treated with alpha-pinene co-treated with Ozone] results in decreased expression of YAF2 mRNA (PMID 32699268)
- [Air Pollutants results in increased abundance of [Acrolein co-treated with methacrylaldehyde co-treated with alpha-pinene co-treated with Ozone]] which results in decreased expression of YAF2 mRNA (PMID 32699268)
- [Volatile Organic Compounds co-treated with Ozone] results in decreased expression of YAF2 mRNA (PMID 32699268)
- [Acrolein co-treated with methacrylaldehyde co-treated with alpha-pinene co-treated with Ozone] results in decreased expression of and results in increased oxidation of YAP1 mRNA (PMID 32699268)
- [Air Pollutants results in increased abundance of [Acrolein co-treated with methacrylaldehyde co-treated with alpha-pinene co-treated with Ozone]] which results in decreased expression of and results in increased oxidation of YAP1 mRNA (PMID 32699268)
- [Volatile Organic Compounds co-treated with Ozone] results in decreased expression of and results in increased oxidation of YAP1 mRNA (PMID 32699268)
- [Acrolein co-treated with methacrylaldehyde co-treated with alpha-pinene co-treated with Ozone] results in decreased expression of YBX3 mRNA (PMID 32699268)
- [Air Pollutants results in increased abundance of [Acrolein co-treated with methacrylaldehyde co-treated with alpha-pinene co-treated with Ozone]] which results in decreased expression of YBX3 mRNA (PMID 32699268)
- [Volatile Organic Compounds co-treated with Ozone] results in decreased expression of YBX3 mRNA (PMID 32699268)
- [Acrolein co-treated with methacrylaldehyde co-treated with alpha-pinene co-treated with Ozone] results in increased oxidation of YES1 mRNA (PMID 32699268)
- [Air Pollutants results in increased abundance of [Acrolein co-treated with methacrylaldehyde co-treated with alpha-pinene co-treated with Ozone]] which results in increased oxidation of YES1 mRNA (PMID 32699268)
- [Volatile Organic Compounds co-treated with Ozone] results in increased oxidation of YES1 mRNA (PMID 32699268)
- [Acrolein co-treated with methacrylaldehyde co-treated with alpha-pinene co-treated with Ozone] results in increased oxidation of YIF1B mRNA (PMID 32699268)
- [Air Pollutants results in increased abundance of [Acrolein co-treated with methacrylaldehyde co-treated with alpha-pinene co-treated with Ozone]] which results in increased oxidation of YIF1B mRNA (PMID 32699268)
- [Volatile Organic Compounds co-treated with Ozone] results in increased oxidation of YIF1B mRNA (PMID 32699268)
- [Air Pollutants results in increased abundance of Ozone] which affects the expression of YIPF1 mRNA (PMID 35430440)
- [Air Pollutants results in increased abundance of Ozone] which affects the expression of YIPF4 mRNA (PMID 35430440)
- [Air Pollutants results in increased abundance of Ozone] which affects the expression of YIPF5 mRNA (PMID 35430440)
- [Air Pollutants results in increased abundance of Ozone] which affects the expression of YPEL3 mRNA (PMID 35430440)
- [Acrolein co-treated with methacrylaldehyde co-treated with alpha-pinene co-treated with Ozone] results in increased expression of YPEL5 mRNA (PMID 32699268)
- [Air Pollutants results in increased abundance of [Acrolein co-treated with methacrylaldehyde co-treated with alpha-pinene co-treated with Ozone]] which results in increased expression of YPEL5 mRNA (PMID 32699268)
- [Air Pollutants results in increased abundance of Ozone] which affects the expression of YPEL5 mRNA (PMID 35430440)
- [Volatile Organic Compounds co-treated with Ozone] results in increased expression of YPEL5 mRNA (PMID 32699268)
- [Acrolein co-treated with methacrylaldehyde co-treated with alpha-pinene co-treated with Ozone] results in increased expression of YTHDC1 mRNA (PMID 32699268)
- [Acrolein co-treated with methacrylaldehyde co-treated with Ozone] results in increased expression of YTHDC1 mRNA (PMID 32845096)
- [Air Pollutants results in increased abundance of [Acrolein co-treated with methacrylaldehyde co-treated with alpha-pinene co-treated with Ozone]] which results in increased expression of YTHDC1 mRNA (PMID 32699268)
- [Volatile Organic Compounds co-treated with Ozone] results in increased expression of YTHDC1 mRNA (PMID 32699268)
- [Air Pollutants results in increased abundance of Ozone] which affects the expression of YTHDF2 mRNA (PMID 35430440)
- [Acrolein co-treated with methacrylaldehyde co-treated with Ozone] results in increased oxidation of YWHAQ mRNA (PMID 32845096)
- [Air Pollutants results in increased abundance of Ozone] which affects the expression of YWHAQ mRNA (PMID 35430440)
- [Acrolein co-treated with methacrylaldehyde co-treated with alpha-pinene co-treated with Ozone] results in increased oxidation of YWHAZ mRNA (PMID 32699268)
- [Acrolein co-treated with methacrylaldehyde co-treated with Ozone] results in decreased expression of YWHAZ mRNA (PMID 32845096)
- [Air Pollutants results in increased abundance of [Acrolein co-treated with methacrylaldehyde co-treated with alpha-pinene co-treated with Ozone]] which results in increased oxidation of YWHAZ mRNA (PMID 32699268)
- [Volatile Organic Compounds co-treated with Ozone] results in increased oxidation of YWHAZ mRNA (PMID 32699268)
- [Acrolein co-treated with methacrylaldehyde co-treated with alpha-pinene co-treated with Ozone] results in increased oxidation of YY1 mRNA (PMID 32699268)
- [Air Pollutants results in increased abundance of [Acrolein co-treated with methacrylaldehyde co-treated with alpha-pinene co-treated with Ozone]] which results in increased oxidation of YY1 mRNA (PMID 32699268)
- [Volatile Organic Compounds co-treated with Ozone] results in increased oxidation of YY1 mRNA (PMID 32699268)
- [Acrolein co-treated with methacrylaldehyde co-treated with alpha-pinene co-treated with Ozone] results in decreased expression of YY1AP1 mRNA (PMID 32699268)
- [Acrolein co-treated with methacrylaldehyde co-treated with Ozone] results in decreased expression of YY1AP1 mRNA (PMID 32845096)
- [Air Pollutants results in increased abundance of [Acrolein co-treated with methacrylaldehyde co-treated with alpha-pinene co-treated with Ozone]] which results in decreased expression of YY1AP1 mRNA (PMID 32699268)
- [Volatile Organic Compounds co-treated with Ozone] results in decreased expression of YY1AP1 mRNA (PMID 32699268)
- [Acrolein co-treated with methacrylaldehyde co-treated with alpha-pinene co-treated with Ozone] results in decreased expression of and results in increased oxidation of ZBED1 mRNA (PMID 32699268)
- [Air Pollutants results in increased abundance of [Acrolein co-treated with methacrylaldehyde co-treated with alpha-pinene co-treated with Ozone]] which results in decreased expression of and results in increased oxidation of ZBED1 mRNA (PMID 32699268)
- [Air Pollutants results in increased abundance of Ozone] which affects the expression of ZBED1 mRNA (PMID 35430440)
- [Volatile Organic Compounds co-treated with Ozone] results in decreased expression of and results in increased oxidation of ZBED1 mRNA (PMID 32699268)
- [Air Pollutants results in increased abundance of Ozone] which affects the expression of ZBED5 mRNA (PMID 35430440)
- [Acrolein co-treated with methacrylaldehyde co-treated with alpha-pinene co-treated with Ozone] results in decreased expression of ZBED6 mRNA (PMID 32699268)
- [Air Pollutants results in increased abundance of [Acrolein co-treated with methacrylaldehyde co-treated with alpha-pinene co-treated with Ozone]] which results in decreased expression of ZBED6 mRNA (PMID 32699268)
- [Air Pollutants results in increased abundance of Ozone] which affects the expression of ZBED6 mRNA (PMID 35430440)
- [Volatile Organic Compounds co-treated with Ozone] results in decreased expression of ZBED6 mRNA (PMID 32699268)
- [Air Pollutants results in increased abundance of Ozone] which affects the expression of ZBTB17 mRNA (PMID 35430440)
- [Air Pollutants results in increased abundance of Ozone] which affects the expression of ZBTB18 mRNA (PMID 35430440)
- [Air Pollutants results in increased abundance of Ozone] which affects the expression of ZBTB20 mRNA (PMID 35430440)
- [Acrolein co-treated with methacrylaldehyde co-treated with alpha-pinene co-treated with Ozone] results in increased oxidation of ZBTB22 mRNA (PMID 32699268)
- [Air Pollutants results in increased abundance of [Acrolein co-treated with methacrylaldehyde co-treated with alpha-pinene co-treated with Ozone]] which results in increased oxidation of ZBTB22 mRNA (PMID 32699268)
- [Volatile Organic Compounds co-treated with Ozone] results in increased oxidation of ZBTB22 mRNA (PMID 32699268)
- [Air Pollutants results in increased abundance of Ozone] which affects the expression of ZBTB26 mRNA (PMID 35430440)
- [Air Pollutants results in increased abundance of Ozone] which affects the expression of ZBTB39 mRNA (PMID 35430440)
- [Acrolein co-treated with methacrylaldehyde co-treated with alpha-pinene co-treated with Ozone] results in decreased expression of ZBTB40 mRNA (PMID 32699268)
- [Air Pollutants results in increased abundance of [Acrolein co-treated with methacrylaldehyde co-treated with alpha-pinene co-treated with Ozone]] which results in decreased expression of ZBTB40 mRNA (PMID 32699268)
- [Volatile Organic Compounds co-treated with Ozone] results in decreased expression of ZBTB40 mRNA (PMID 32699268)
- [Acrolein co-treated with methacrylaldehyde co-treated with alpha-pinene co-treated with Ozone] results in decreased expression of ZBTB41 mRNA (PMID 32699268)
- [Air Pollutants results in increased abundance of [Acrolein co-treated with methacrylaldehyde co-treated with alpha-pinene co-treated with Ozone]] which results in decreased expression of ZBTB41 mRNA (PMID 32699268)
- [Volatile Organic Compounds co-treated with Ozone] results in decreased expression of ZBTB41 mRNA (PMID 32699268)
- [Acrolein co-treated with methacrylaldehyde co-treated with alpha-pinene co-treated with Ozone] results in decreased expression of and results in increased oxidation of ZBTB43 mRNA (PMID 32699268)
- [Air Pollutants results in increased abundance of [Acrolein co-treated with methacrylaldehyde co-treated with alpha-pinene co-treated with Ozone]] which results in decreased expression of and results in increased oxidation of ZBTB43 mRNA (PMID 32699268)
- [Volatile Organic Compounds co-treated with Ozone] results in decreased expression of and results in increased oxidation of ZBTB43 mRNA (PMID 32699268)
- [Air Pollutants results in increased abundance of Ozone] which affects the expression of ZBTB48 mRNA (PMID 35430440)
- [Air Pollutants results in increased abundance of Ozone] which affects the expression of ZBTB5 mRNA (PMID 35430440)
- [Air Pollutants results in increased abundance of Ozone] which affects the expression of ZBTB6 mRNA (PMID 35430440)
- [Air Pollutants results in increased abundance of Ozone] which affects the expression of ZBTB7A mRNA (PMID 35430440)
- [Air Pollutants results in increased abundance of Ozone] which affects the expression of ZBTB7B mRNA (PMID 35430440)
- [Acrolein co-treated with methacrylaldehyde co-treated with alpha-pinene co-treated with Ozone] results in decreased expression of ZC3H11A mRNA (PMID 32699268)
- [Air Pollutants results in increased abundance of [Acrolein co-treated with methacrylaldehyde co-treated with alpha-pinene co-treated with Ozone]] which results in decreased expression of ZC3H11A mRNA (PMID 32699268)
- [Volatile Organic Compounds co-treated with Ozone] results in decreased expression of ZC3H11A mRNA (PMID 32699268)
- [Acrolein co-treated with methacrylaldehyde co-treated with alpha-pinene co-treated with Ozone] results in decreased expression of ZC3H12A mRNA (PMID 32699268)
- [Air Pollutants results in increased abundance of [Acrolein co-treated with methacrylaldehyde co-treated with alpha-pinene co-treated with Ozone]] which results in decreased expression of ZC3H12A mRNA (PMID 32699268)
- [Volatile Organic Compounds co-treated with Ozone] results in decreased expression of ZC3H12A mRNA (PMID 32699268)
- [Acrolein co-treated with methacrylaldehyde co-treated with alpha-pinene co-treated with Ozone] results in decreased expression of ZC3H12C mRNA (PMID 32699268)
- [Air Pollutants results in increased abundance of [Acrolein co-treated with methacrylaldehyde co-treated with alpha-pinene co-treated with Ozone]] which results in decreased expression of ZC3H12C mRNA (PMID 32699268)
- [Volatile Organic Compounds co-treated with Ozone] results in decreased expression of ZC3H12C mRNA (PMID 32699268)
- [Air Pollutants results in increased abundance of Ozone] which affects the expression of ZC3H18 mRNA (PMID 35430440)
- [Air Pollutants results in increased abundance of Ozone] which affects the expression of ZC3H4 mRNA (PMID 35430440)
- [Acrolein co-treated with methacrylaldehyde co-treated with alpha-pinene co-treated with Ozone] results in increased oxidation of ZC3H7A mRNA (PMID 32699268)
- [Air Pollutants results in increased abundance of [Acrolein co-treated with methacrylaldehyde co-treated with alpha-pinene co-treated with Ozone]] which results in increased oxidation of ZC3H7A mRNA (PMID 32699268)
- [Volatile Organic Compounds co-treated with Ozone] results in increased oxidation of ZC3H7A mRNA (PMID 32699268)
- [Acrolein co-treated with methacrylaldehyde co-treated with alpha-pinene co-treated with Ozone] results in increased expression of ZC3HC1 mRNA (PMID 32699268)
- [Air Pollutants results in increased abundance of [Acrolein co-treated with methacrylaldehyde co-treated with alpha-pinene co-treated with Ozone]] which results in increased expression of ZC3HC1 mRNA (PMID 32699268)
- [Volatile Organic Compounds co-treated with Ozone] results in increased expression of ZC3HC1 mRNA (PMID 32699268)
- [Air Pollutants results in increased abundance of Ozone] which affects the expression of ZCCHC10 mRNA (PMID 35430440)
- [Acrolein co-treated with methacrylaldehyde co-treated with alpha-pinene co-treated with Ozone] results in decreased expression of ZCCHC7 mRNA (PMID 32699268)
- [Air Pollutants results in increased abundance of [Acrolein co-treated with methacrylaldehyde co-treated with alpha-pinene co-treated with Ozone]] which results in decreased expression of ZCCHC7 mRNA (PMID 32699268)
- [Air Pollutants results in increased abundance of Ozone] which affects the expression of ZCCHC7 mRNA (PMID 35430440)
- [Volatile Organic Compounds co-treated with Ozone] results in decreased expression of ZCCHC7 mRNA (PMID 32699268)
- [Acrolein co-treated with methacrylaldehyde co-treated with alpha-pinene co-treated with Ozone] results in increased oxidation of ZDBF2 mRNA (PMID 32699268)
- [Air Pollutants results in increased abundance of [Acrolein co-treated with methacrylaldehyde co-treated with alpha-pinene co-treated with Ozone]] which results in increased oxidation of ZDBF2 mRNA (PMID 32699268)
- [Volatile Organic Compounds co-treated with Ozone] results in increased oxidation of ZDBF2 mRNA (PMID 32699268)
- [Air Pollutants results in increased abundance of Ozone] which affects the expression of ZDHHC18 mRNA (PMID 35430440)
- [Acrolein co-treated with methacrylaldehyde co-treated with alpha-pinene co-treated with Ozone] results in increased oxidation of ZDHHC20 mRNA (PMID 32699268)
- [Air Pollutants results in increased abundance of [Acrolein co-treated with methacrylaldehyde co-treated with alpha-pinene co-treated with Ozone]] which results in increased oxidation of ZDHHC20 mRNA (PMID 32699268)
- [Volatile Organic Compounds co-treated with Ozone] results in increased oxidation of ZDHHC20 mRNA (PMID 32699268)
- [Acrolein co-treated with methacrylaldehyde co-treated with alpha-pinene co-treated with Ozone] results in increased oxidation of ZDHHC5 mRNA (PMID 32699268)
- [Air Pollutants results in increased abundance of [Acrolein co-treated with methacrylaldehyde co-treated with alpha-pinene co-treated with Ozone]] which results in increased oxidation of ZDHHC5 mRNA (PMID 32699268)
- [Air Pollutants results in increased abundance of Ozone] which affects the expression of ZDHHC5 mRNA (PMID 35430440)
- [Volatile Organic Compounds co-treated with Ozone] results in increased oxidation of ZDHHC5 mRNA (PMID 32699268)
- [Air Pollutants results in increased abundance of Ozone] which affects the expression of ZDHHC6 mRNA (PMID 35430440)
- [Air Pollutants results in increased abundance of Ozone] which affects the expression of ZDHHC7 mRNA (PMID 35430440)
- [Acrolein co-treated with methacrylaldehyde co-treated with alpha-pinene co-treated with Ozone] results in decreased expression of and results in increased oxidation of ZEB1 mRNA (PMID 32699268)
- [Acrolein co-treated with methacrylaldehyde co-treated with Ozone] results in decreased expression of ZEB1 mRNA (PMID 32845096)
- [Air Pollutants results in increased abundance of [Acrolein co-treated with methacrylaldehyde co-treated with alpha-pinene co-treated with Ozone]] which results in decreased expression of and results in increased oxidation of ZEB1 mRNA (PMID 32699268)
- [Volatile Organic Compounds co-treated with Ozone] results in decreased expression of and results in increased oxidation of ZEB1 mRNA (PMID 32699268)
